MNXR106363: dinucleotide nucleotidohydrolase

Reaction: Dinucleotide + H2O = 2 Mononucleotide
Not balanced or not checked.
Compounds:
- Dinucleotide (MNXM7311; keggC:C01910), C10H18O13P2*2, charge 0, SMILES [*][C@@H]1O[C@H](COP(=O)(O)OP(=O)(O)OC[C@H]2O[C@@H]([*])[C@H](O)[C@@H]2O)[C@@H](O)[C@H]1O
- H2O (WATER; mnx:WATER), H2O, charge 0, SMILES [H]O[H]
- Mononucleotide (MNXM95327; keggC:C02171), C5H10O7P*, charge 0, SMILES [*][C@@H]1O[C@H](COP(=O)(O)O)[C@@H](O)[C@H]1O
EC numbers: 3.6.1.-; 3.6.1.9 (nucleotide diphosphatase)

The same reaction in each source database:
- KEGG R00056 (dinucleotide nucleotidohydrolase): Dinucleotide + H2O <=> 2 Mononucleotide
- ModelSEED rxn05763 (dinucleotide nucleotidohydrolase; Dinucleotide nucleotidohydrolase; R00056): H2O + Dinucleotide = 2 H+ + 2 Mononucleotide
